A mathematical model (Homo sapiens)

Compartments: serum (size 1) BTO:0001239; liver (size 1) BTO:0000759; gut (size 1) BTO:0000545; peripheral (size 1) GO:0005615

Species
- IL6 [serum]: symbol mwf626e95e_543f_41e4_aad4_c6bf60ab345b; initial 4.82831e-05; UniProt P05231 IL6
- sgp130 [serum]: symbol mwbbbce920_e8dd_4320_9386_fc94bfb2fc99; initial 3.9; PR:000001868
- sR_IL6_sgp130 [serum]: symbol mw810ff751_fa4e_4143_bd50_169b3e325e1e; initial 0.00158509; UniProt P05231 IL6; UniProt P08887 IL6R; PR:000001868
- CRP [serum]: symbol mw114aa90f_5f5b_4fe8_9406_361c8489b6a1; initial 40.196; UniProt P02741 CRP
- sR [serum]: symbol mw30ae63db_6cd3_4b6f_93ad_3350cd360bcc; initial 1.05564; UniProt P08887 IL6R. nM Serum conc. of about 80 ng/ml and MW of 50 kDa.
- sR_IL6 [serum]: symbol mw03db56ac_8dc6_4931_ae82_fef706d2ee3d; initial 1.99215e-05; UniProt P08887 IL6R; UniProt P05231 IL6
- Ab [serum]: symbol mwf345ed7a_0622_403c_b816_c8749a2c9ded; initial 1e-26; FMA:62871
- Ab_IL6 [serum]: symbol mw1da111f2_a036_4392_8512_015005bdcbb7; initial 9.87738e-28; UniProt P05231 IL6; FMA:62871
- Ab_sR_IL6 [serum]: symbol mwa2d8dd1c_bb9a_4552_8738_e24671651c1d; initial -1.15536e-26; UniProt P05231 IL6; UniProt P08887 IL6R; FMA:62871
- gp130 [liver]: symbol mw80848184_e2dd_47ce_86d7_7a21479342bd; initial 0.437781; PR:000001868. nM 2000 molecules/cell in HepG2 cells with a volume of 2.8 pL
- R_IL6_gp130 [liver]: symbol mwd2d9d93a_3bd1_4f17_bac1_baba9ef2d55a; initial 1.37782e-06; UniProt P08887 IL6R; UniProt P05231 IL6; PR:000001868
- sR_IL6 [liver]: symbol mw4638f126_8cb8_4021_ab41_6ae195743ba0; initial 1.75027e-05; UniProt P08887 IL6R; UniProt P05231 IL6
- R [liver]: symbol mw10315fa3_6f13_4618_bda8_a8694bd3c374; initial 0.438769; UniProt P08887 IL6R
- IL6 [liver]: symbol mw0adf3eb4_a196_4c48_b10d_4e9e9faaf9e1; initial 5.88007e-05; UniProt P05231 IL6
- R_IL6 [liver]: symbol mw7d86cc23_a1af_44c3_bdb9_71e9b1bb2a83; initial 8.80087e-07; UniProt P05231 IL6; UniProt P08887 IL6R
- Ractive [liver]: symbol mw0eb6c959_d408_45a0_a450_928b8c5876bb; initial 0.015961; UniProt P08887 IL6R; UniProt P05231 IL6; PR:000001868
- STAT3 [liver]: symbol mw42054cd7_17af_46da_970c_7f99151906ad; initial 9.06919; PR:000002089
- pSTAT3 [liver]: symbol mw39c2e431_fdc3_4964_be29_6ca856620b1b; initial 0.930813; PR:000002089
- CRP [liver]: symbol mwd5313618_89eb_4c8c_bc82_66f10f966349; initial 28.1011; fixed; UniProt P02741 CRP
- sR [liver]: symbol mw2e464cf3_a09c_4b7c_9f3c_06720016a48e; initial 1.51063; UniProt P08887 IL6R
- CRPExtracellular [liver]: symbol mw36ea78c1_ed71_4def_96d3_857a442d7195; initial 74.1039; UniProt P02741 CRP
- sgp130 [liver]: symbol mw147d30ec_478e_4090_b496_128a131d29eb; initial 5.58114; PR:000001868
- sR_IL6_sgp130 [liver]: symbol mwab41493c_6349_45f1_a226_3030cfed0e06; initial 0.00209599; UniProt P05231 IL6; UniProt P08887 IL6R; PR:000001868
- Ab_sR_IL6 [liver]: symbol mw1d9426a3_e1e9_49e0_ad77_eb6833be398a; initial -1.40628e-27; UniProt P05231 IL6; UniProt P08887 IL6R; FMA:62871
- Ab_IL6 [liver]: symbol mwf405687b_7401_44ec_a0d6_4a2b35c13e8a; initial 1.08229e-27; UniProt P05231 IL6; FMA:62871
- Ab [liver]: symbol mw3667a5e1_02c9_44a0_acb4_b0431faa822d; initial 1e-26; FMA:62871
- sR_IL6 [gut]: symbol mw7becb5fe_8da8_4285_a821_0d77ad811b62; initial 2.37593e-05; UniProt P08887 IL6R; UniProt P05231 IL6
- gp130 [gut]: symbol mw8c9107e6_f51d_442d_b2dc_2bfdbb8482ca; initial 0.437467; PR:000001868
- R_IL6_gp130 [gut]: symbol mw824bc3d4_1ac3_4912_9b51_8f14ff1c96b9; initial 1.79486e-06; UniProt P08887 IL6R; UniProt P05231 IL6; PR:000001868
- Ractive [gut]: symbol mw6cce2109_0e32_4dd9_98ec_41173e8ef07d; initial 0.0207923; UniProt P08887 IL6R; UniProt P05231 IL6; PR:000001868
- STAT3 [gut]: symbol mw2b255f94_8018_4b99_bde8_918eeac45446; initial 8.76987; PR:000002089
- pSTAT3 [gut]: symbol mw48867e93_f170_44e8_ac7a_185b23e1bf3b; initial 1.23013; PR:000002089
- geneProduct [gut]: symbol mw0083d743_836f_4238_a17f_4602193d5bc0; initial 36.1476; fixed
- sR [gut]: symbol mwd31f52cc_04e7_40e0_885f_c7b2d9e62215; initial 1.51018; UniProt P08887 IL6R
- IL6 [gut]: symbol mw2c9b0499_3325_4394_8af3_bbf653a944a0; initial 0.000743307; UniProt P05231 IL6
- sgp130 [gut]: symbol mwd65b5b39_dc1b_4e77_a999_67277a880e5e; initial 5.58075; PR:000001868
- sR_IL6_sgp130 [gut]: symbol mw6335d5d7_c7b0_4bc0_b883_f7ee4915c2c3; initial 0.00247839; UniProt P05231 IL6; UniProt P08887 IL6R; PR:000001868
- Ab [gut]: symbol mwf7796221_1fea_4274_a93e_c00adbf5778c; initial 1e-26; FMA:62871
- Ab_IL6 [gut]: symbol mw5d764bb8_5693_4ac8_9557_f65992cc5eb0; initial 1.04408e-26; UniProt P05231 IL6; FMA:62871
- Ab_sR_IL6 [gut]: symbol mw2f3d48e0_c9c4_4a0e_aca3_9241eb573296; initial -2.42822e-27; UniProt P05231 IL6; UniProt P08887 IL6R; FMA:62871
- Ab [peripheral]: symbol mwbc2f5464_81e5_43fd_8b39_f5a2756af72f; initial 1e-26; FMA:62871

Reactions
1. reaction_1: sR [serum] + IL6 [serum] <=> sR_IL6 [serum]
   modifiers: sR_IL6 [serum], sR [serum], IL6 [serum]
   rate = mw53ffe9e6_beef_45c4_90a5_a79197ed506e * function_1(kRLOff, kRLOn, mw03db56ac_8dc6_4931_ae82_fef706d2ee3d, mw30ae63db_6cd3_4b6f_93ad_3350cd360bcc, mw53ffe9e6_beef_45c4_90a5_a79197ed506e, mwf626e95e_543f_41e4_aad4_c6bf60ab345b)
2. reaction_2: sR_IL6 [serum] + sgp130 [serum] <=> sR_IL6_sgp130 [serum]
   modifiers: sR_IL6 [serum], sR_IL6_sgp130 [serum], sgp130 [serum]
   rate = mw53ffe9e6_beef_45c4_90a5_a79197ed506e * function_2(kgp130Off, kgp130On, mw03db56ac_8dc6_4931_ae82_fef706d2ee3d, mw53ffe9e6_beef_45c4_90a5_a79197ed506e, mw810ff751_fa4e_4143_bd50_169b3e325e1e, mwbbbce920_e8dd_4320_9386_fc94bfb2fc99)
3. reaction_3: (nothing) => IL6 [serum]
   rate = mw53ffe9e6_beef_45c4_90a5_a79197ed506e * function_3(kIL6Synth, mw53ffe9e6_beef_45c4_90a5_a79197ed506e)
4. reaction_4: IL6 [serum] => (nothing)
   modifier: IL6 [serum]
   rate = mw53ffe9e6_beef_45c4_90a5_a79197ed506e * function_4(kIL6Decay, mw53ffe9e6_beef_45c4_90a5_a79197ed506e, mwf626e95e_543f_41e4_aad4_c6bf60ab345b)
5. reaction_5: CRP [serum] => (nothing)
   modifier: CRP [serum]
   rate = mw53ffe9e6_beef_45c4_90a5_a79197ed506e * function_5(kCRPDecay, mw114aa90f_5f5b_4fe8_9406_361c8489b6a1, mw53ffe9e6_beef_45c4_90a5_a79197ed506e)
6. reaction_6: sR_IL6 [liver] + gp130 [liver] <=> R_IL6_gp130 [liver]
   modifiers: sR_IL6 [liver], gp130 [liver], R_IL6_gp130 [liver]
   rate = mw88ca8d9a_f5cf_41bf_9d9d_fc48f6e1a19e * function_6(kgp130Off, kgp130On, mw4638f126_8cb8_4021_ab41_6ae195743ba0, mw80848184_e2dd_47ce_86d7_7a21479342bd, mw88ca8d9a_f5cf_41bf_9d9d_fc48f6e1a19e, mwd2d9d93a_3bd1_4f17_bac1_baba9ef2d55a)
7. reaction_7: R [liver] + IL6 [liver] <=> R_IL6 [liver]
   modifiers: IL6 [liver], R [liver], R_IL6 [liver]
   rate = mw88ca8d9a_f5cf_41bf_9d9d_fc48f6e1a19e * function_7(kRLOff, kRLOn, mw0adf3eb4_a196_4c48_b10d_4e9e9faaf9e1, mw10315fa3_6f13_4618_bda8_a8694bd3c374, mw7d86cc23_a1af_44c3_bdb9_71e9b1bb2a83, mw88ca8d9a_f5cf_41bf_9d9d_fc48f6e1a19e)
8. reaction_8: R_IL6 [liver] + gp130 [liver] <=> R_IL6_gp130 [liver]
   modifiers: R_IL6 [liver], gp130 [liver], R_IL6_gp130 [liver]
   rate = mw88ca8d9a_f5cf_41bf_9d9d_fc48f6e1a19e * function_8(kgp130Off, kgp130On, mw7d86cc23_a1af_44c3_bdb9_71e9b1bb2a83, mw80848184_e2dd_47ce_86d7_7a21479342bd, mw88ca8d9a_f5cf_41bf_9d9d_fc48f6e1a19e, mwd2d9d93a_3bd1_4f17_bac1_baba9ef2d55a)
9. reaction_16: R_IL6_gp130 [liver] => Ractive [liver]
   modifier: R_IL6_gp130 [liver]
   rate = mw88ca8d9a_f5cf_41bf_9d9d_fc48f6e1a19e * function_9(kRAct, mw88ca8d9a_f5cf_41bf_9d9d_fc48f6e1a19e, mwd2d9d93a_3bd1_4f17_bac1_baba9ef2d55a)
10. reaction_9: STAT3 [liver] + Ractive [liver] => pSTAT3 [liver] + Ractive [liver]
   modifiers: Ractive [liver], STAT3 [liver]
   rate = mw88ca8d9a_f5cf_41bf_9d9d_fc48f6e1a19e * function_10(mw0eb6c959_d408_45a0_a450_928b8c5876bb, mw42054cd7_17af_46da_970c_7f99151906ad, mw88ca8d9a_f5cf_41bf_9d9d_fc48f6e1a19e, mw9442cd0e_4d7c_4ba6_a695_f84919bdf569, mwe8fc1900_f07d_468b_b5c8_15400a583c3d)
11. reaction_10: pSTAT3 [liver] => STAT3 [liver]
   modifier: pSTAT3 [liver]
   rate = mw88ca8d9a_f5cf_41bf_9d9d_fc48f6e1a19e * function_11(mw39c2e431_fdc3_4964_be29_6ca856620b1b, mw88ca8d9a_f5cf_41bf_9d9d_fc48f6e1a19e, mwd36b0261_2480_4cab_9222_2cf8fb0e65dc, mwfd291862_195f_4979_94b5_b4e5ae1b7d52)
12. reaction_15: R [liver] => (nothing)
   modifier: R [liver]
   rate = mw88ca8d9a_f5cf_41bf_9d9d_fc48f6e1a19e * function_12(kRdeg, mw10315fa3_6f13_4618_bda8_a8694bd3c374, mw88ca8d9a_f5cf_41bf_9d9d_fc48f6e1a19e)
13. reaction_11: R_IL6 [liver] => (nothing)
   modifier: R_IL6 [liver]
   rate = mw88ca8d9a_f5cf_41bf_9d9d_fc48f6e1a19e * function_13(kRint, mw7d86cc23_a1af_44c3_bdb9_71e9b1bb2a83, mw88ca8d9a_f5cf_41bf_9d9d_fc48f6e1a19e)
14. reaction_12: R_IL6_gp130 [liver] => (nothing)
   modifier: R_IL6_gp130 [liver]
   rate = mw88ca8d9a_f5cf_41bf_9d9d_fc48f6e1a19e * function_14(kRint, mw88ca8d9a_f5cf_41bf_9d9d_fc48f6e1a19e, mwd2d9d93a_3bd1_4f17_bac1_baba9ef2d55a)
15. reaction_13: Ractive [liver] => (nothing)
   modifier: Ractive [liver]
   rate = mw88ca8d9a_f5cf_41bf_9d9d_fc48f6e1a19e * function_15(mw0eb6c959_d408_45a0_a450_928b8c5876bb, mw88ca8d9a_f5cf_41bf_9d9d_fc48f6e1a19e, mwf44f7f27_5bb1_4c7f_8964_560fa5e1743a)
16. reaction_14: (nothing) => R [liver]
   rate = mw88ca8d9a_f5cf_41bf_9d9d_fc48f6e1a19e * function_16(kRsynth, mw88ca8d9a_f5cf_41bf_9d9d_fc48f6e1a19e)
17. reaction_41: sR_IL6 [gut] + gp130 [gut] <=> R_IL6_gp130 [gut]
   modifiers: sR_IL6 [gut], R_IL6_gp130 [gut], gp130 [gut]
   rate = mwe9501423_9fb4_494b_b5b6_288f3fcb17b5 * function_17(kgp130Off, kgp130On, mw7becb5fe_8da8_4285_a821_0d77ad811b62, mw824bc3d4_1ac3_4912_9b51_8f14ff1c96b9, mw8c9107e6_f51d_442d_b2dc_2bfdbb8482ca, mwe9501423_9fb4_494b_b5b6_288f3fcb17b5)
18. reaction_46: R_IL6_gp130 [gut] => Ractive [gut]
   modifier: R_IL6_gp130 [gut]
   rate = mwe9501423_9fb4_494b_b5b6_288f3fcb17b5 * function_18(kRAct, mw824bc3d4_1ac3_4912_9b51_8f14ff1c96b9, mwe9501423_9fb4_494b_b5b6_288f3fcb17b5)
19. reaction_42: STAT3 [gut] + Ractive [gut] => pSTAT3 [gut] + Ractive [gut]
   modifiers: STAT3 [gut], Ractive [gut]
   rate = mwe9501423_9fb4_494b_b5b6_288f3fcb17b5 * function_19(mw2b255f94_8018_4b99_bde8_918eeac45446, mw6cce2109_0e32_4dd9_98ec_41173e8ef07d, mw9442cd0e_4d7c_4ba6_a695_f84919bdf569, mwe8fc1900_f07d_468b_b5c8_15400a583c3d, mwe9501423_9fb4_494b_b5b6_288f3fcb17b5)
20. reaction_43: pSTAT3 [gut] => STAT3 [gut]
   modifier: pSTAT3 [gut]
   rate = mwe9501423_9fb4_494b_b5b6_288f3fcb17b5 * function_20(mw48867e93_f170_44e8_ac7a_185b23e1bf3b, mwd36b0261_2480_4cab_9222_2cf8fb0e65dc, mwe9501423_9fb4_494b_b5b6_288f3fcb17b5, mwfd291862_195f_4979_94b5_b4e5ae1b7d52)
21. reaction_44: R_IL6_gp130 [gut] => (nothing)
   modifier: R_IL6_gp130 [gut]
   rate = mwe9501423_9fb4_494b_b5b6_288f3fcb17b5 * function_21(kRint, mw824bc3d4_1ac3_4912_9b51_8f14ff1c96b9, mwe9501423_9fb4_494b_b5b6_288f3fcb17b5)
22. reaction_45: Ractive [gut] => (nothing)
   modifier: Ractive [gut]
   rate = mwe9501423_9fb4_494b_b5b6_288f3fcb17b5 * function_22(mw6cce2109_0e32_4dd9_98ec_41173e8ef07d, mwe9501423_9fb4_494b_b5b6_288f3fcb17b5, mwf44f7f27_5bb1_4c7f_8964_560fa5e1743a)
23. mwb675e13a_26c0_4b18_a8c3_0f5a62090ba4: Ractive [liver] => R_IL6_gp130 [liver]
   modifier: Ractive [liver]
   rate = mw88ca8d9a_f5cf_41bf_9d9d_fc48f6e1a19e * function_23(mw0eb6c959_d408_45a0_a450_928b8c5876bb, mw1667a8e0_9d20_4e59_ba51_596148aba787, mw88ca8d9a_f5cf_41bf_9d9d_fc48f6e1a19e, mwfcf06900_5f2f_4bb3_bb1f_12023612b8a8)
24. mw64df7c9e_35da_4c7f_be56_c5dabfb060b6: Ractive [gut] => R_IL6_gp130 [gut]
   modifier: Ractive [gut]
   rate = mwe9501423_9fb4_494b_b5b6_288f3fcb17b5 * function_24(mw1667a8e0_9d20_4e59_ba51_596148aba787, mw6cce2109_0e32_4dd9_98ec_41173e8ef07d, mwe9501423_9fb4_494b_b5b6_288f3fcb17b5, mwfcf06900_5f2f_4bb3_bb1f_12023612b8a8)
25. mw391f3b8e_5649_4851_b2e2_782cb3e015b6: (nothing) => gp130 [liver]
   rate = mw88ca8d9a_f5cf_41bf_9d9d_fc48f6e1a19e * function_25(kRsynth, mw88ca8d9a_f5cf_41bf_9d9d_fc48f6e1a19e)
26. mw4a00a3a4_778f_4952_8100_2dc3cc2b7046: gp130 [liver] => (nothing)
   modifier: gp130 [liver]
   rate = mw88ca8d9a_f5cf_41bf_9d9d_fc48f6e1a19e * function_26(kRdeg, mw80848184_e2dd_47ce_86d7_7a21479342bd, mw88ca8d9a_f5cf_41bf_9d9d_fc48f6e1a19e)
27. mw6db30657_4e56_4c3a_8575_9c67393dde4f: (nothing) => gp130 [gut]
   rate = mwe9501423_9fb4_494b_b5b6_288f3fcb17b5 * function_27(kRsynth, mwe9501423_9fb4_494b_b5b6_288f3fcb17b5)
28. mw6f470e13_f0e4_4294_83d8_59dd5670d10c: gp130 [gut] => (nothing)
   modifier: gp130 [gut]
   rate = mwe9501423_9fb4_494b_b5b6_288f3fcb17b5 * function_28(kRdeg, mw8c9107e6_f51d_442d_b2dc_2bfdbb8482ca, mwe9501423_9fb4_494b_b5b6_288f3fcb17b5)
29. mwfb35eca9_7afc_4ba8_a46c_738cab57eb9f: sR [serum] <=> sR [gut]
   modifiers: sR [serum], sR [gut]
   rate = mwc67e1333_079a_4bea_9b4f_0a1b15ddd7bb * mw30ae63db_6cd3_4b6f_93ad_3350cd360bcc - mwce10678d_8197_408c_ad47_1daec8104cd8 * mwd31f52cc_04e7_40e0_885f_c7b2d9e62215
30. mw61d2af92_6da5_41ce_b90e_aa6f430e6ba1: IL6 [serum] <=> IL6 [gut]
   modifiers: IL6 [serum], IL6 [gut]
   rate = mwc67e1333_079a_4bea_9b4f_0a1b15ddd7bb * mwf626e95e_543f_41e4_aad4_c6bf60ab345b - mwce10678d_8197_408c_ad47_1daec8104cd8 * mw2c9b0499_3325_4394_8af3_bbf653a944a0
31. mw4c099d5c_200f_474e_8ec1_59e9223a8afd: sR [gut] + IL6 [gut] <=> sR_IL6 [gut]
   modifiers: IL6 [gut], sR_IL6 [gut], sR [gut]
   rate = mwe9501423_9fb4_494b_b5b6_288f3fcb17b5 * function_29(kRLOff, kRLOn, mw2c9b0499_3325_4394_8af3_bbf653a944a0, mw7becb5fe_8da8_4285_a821_0d77ad811b62, mwd31f52cc_04e7_40e0_885f_c7b2d9e62215, mwe9501423_9fb4_494b_b5b6_288f3fcb17b5)
32. mwbe8567ce_3349_4442_8b12_53cd9bc168e7: sR_IL6 [serum] <=> sR_IL6 [gut]
   modifiers: sR_IL6 [serum], sR_IL6 [gut]
   rate = mwc67e1333_079a_4bea_9b4f_0a1b15ddd7bb * mw03db56ac_8dc6_4931_ae82_fef706d2ee3d - mwce10678d_8197_408c_ad47_1daec8104cd8 * mw7becb5fe_8da8_4285_a821_0d77ad811b62
33. mw12a9fa7e_a273_4c1e_b970_ed33f3a9a705: sR [serum] <=> sR [liver]
   modifiers: sR [serum], sR [liver]
   rate = mwc67e1333_079a_4bea_9b4f_0a1b15ddd7bb * mw30ae63db_6cd3_4b6f_93ad_3350cd360bcc - mwce10678d_8197_408c_ad47_1daec8104cd8 * mw2e464cf3_a09c_4b7c_9f3c_06720016a48e
34. mw1046000b_e1e8_4f6f_82a1_532d2aa793bb: IL6 [serum] <=> IL6 [liver]
   modifiers: IL6 [serum], IL6 [liver]
   rate = mwc67e1333_079a_4bea_9b4f_0a1b15ddd7bb * mwf626e95e_543f_41e4_aad4_c6bf60ab345b - mwce10678d_8197_408c_ad47_1daec8104cd8 * mw0adf3eb4_a196_4c48_b10d_4e9e9faaf9e1
35. mw8e8b65a8_6830_4091_9a40_19645e8fe554: sR_IL6 [serum] <=> sR_IL6 [liver]
   modifiers: sR_IL6 [serum], sR_IL6 [liver]
   rate = mwc67e1333_079a_4bea_9b4f_0a1b15ddd7bb * mw03db56ac_8dc6_4931_ae82_fef706d2ee3d - mwce10678d_8197_408c_ad47_1daec8104cd8 * mw4638f126_8cb8_4021_ab41_6ae195743ba0
36. mwa812f08f_1035_42bd_82d2_72d691308f88: sR [liver] + IL6 [liver] <=> sR_IL6 [liver]
   modifiers: IL6 [liver], sR [liver], sR_IL6 [liver]
   rate = mw88ca8d9a_f5cf_41bf_9d9d_fc48f6e1a19e * function_30(kRLOff, kRLOn, mw0adf3eb4_a196_4c48_b10d_4e9e9faaf9e1, mw2e464cf3_a09c_4b7c_9f3c_06720016a48e, mw4638f126_8cb8_4021_ab41_6ae195743ba0, mw88ca8d9a_f5cf_41bf_9d9d_fc48f6e1a19e)
37. mwab0012ac_e5f2_4904_9893_820fd210402e: CRP [liver] => CRPExtracellular [liver]
   modifier: CRP [liver]
   rate = mw88ca8d9a_f5cf_41bf_9d9d_fc48f6e1a19e * function_31(mw862f1480_c60c_4863_a565_b2c1c77e238e, mw88ca8d9a_f5cf_41bf_9d9d_fc48f6e1a19e, mwd5313618_89eb_4c8c_bc82_66f10f966349)
38. mwcdc24bd4_d9e4_47fe_8300_d222d853111c: CRP [serum] <=> CRPExtracellular [liver]
   modifiers: CRP [serum], CRPExtracellular [liver]
   rate = mwc67e1333_079a_4bea_9b4f_0a1b15ddd7bb * mw114aa90f_5f5b_4fe8_9406_361c8489b6a1 - mwce10678d_8197_408c_ad47_1daec8104cd8 * mw36ea78c1_ed71_4def_96d3_857a442d7195
39. mwff2ebcf1_dcf1_47b9_9cac_7306fc6f7f76: (nothing) => CRP [serum]
   rate = mw53ffe9e6_beef_45c4_90a5_a79197ed506e * function_32(mw53ffe9e6_beef_45c4_90a5_a79197ed506e, mw65c85954_5ca0_4df2_9e22_ff2aa3fbe3f1)
40. mw1c5a5ff7_5130_490f_a740_6a744ccf8a94: sgp130 [serum] <=> sgp130 [gut]
   modifiers: sgp130 [serum], sgp130 [gut]
   rate = mwc67e1333_079a_4bea_9b4f_0a1b15ddd7bb * mwbbbce920_e8dd_4320_9386_fc94bfb2fc99 - mwce10678d_8197_408c_ad47_1daec8104cd8 * mwd65b5b39_dc1b_4e77_a999_67277a880e5e
41. mw7b56053c_7256_4703_a8c3_4fd46b2c23d0: sgp130 [serum] <=> sgp130 [liver]
   modifiers: sgp130 [serum], sgp130 [liver]
   rate = mwc67e1333_079a_4bea_9b4f_0a1b15ddd7bb * mwbbbce920_e8dd_4320_9386_fc94bfb2fc99 - mwce10678d_8197_408c_ad47_1daec8104cd8 * mw147d30ec_478e_4090_b496_128a131d29eb
42. mw8be158f1_ea81_45bf_80d4_6e31cd83fe6c: sgp130 [gut] + sR_IL6 [gut] <=> sR_IL6_sgp130 [gut]
   modifiers: sR_IL6_sgp130 [gut], sR_IL6 [gut], sgp130 [gut]
   rate = mwe9501423_9fb4_494b_b5b6_288f3fcb17b5 * function_33(kgp130Off, kgp130On, mw6335d5d7_c7b0_4bc0_b883_f7ee4915c2c3, mw7becb5fe_8da8_4285_a821_0d77ad811b62, mwd65b5b39_dc1b_4e77_a999_67277a880e5e, mwe9501423_9fb4_494b_b5b6_288f3fcb17b5)
43. mwd77df15b_fed7_41a8_a3d6_b0f6c590c5f6: sR_IL6 [liver] + sgp130 [liver] <=> sR_IL6_sgp130 [liver]
   modifiers: sgp130 [liver], sR_IL6 [liver], sR_IL6_sgp130 [liver]
   rate = mw88ca8d9a_f5cf_41bf_9d9d_fc48f6e1a19e * function_34(kgp130Off, kgp130On, mw147d30ec_478e_4090_b496_128a131d29eb, mw4638f126_8cb8_4021_ab41_6ae195743ba0, mw88ca8d9a_f5cf_41bf_9d9d_fc48f6e1a19e, mwab41493c_6349_45f1_a226_3030cfed0e06)
44. mw01babcdf_0f03_46b0_81b1_201cc846e361: sR_IL6_sgp130 [serum] <=> sR_IL6_sgp130 [gut]
   modifiers: sR_IL6_sgp130 [serum], sR_IL6_sgp130 [gut]
   rate = mwc67e1333_079a_4bea_9b4f_0a1b15ddd7bb * mw810ff751_fa4e_4143_bd50_169b3e325e1e - mwce10678d_8197_408c_ad47_1daec8104cd8 * mw6335d5d7_c7b0_4bc0_b883_f7ee4915c2c3
45. mwae5dbb44_7de5_46ab_8c20_ac4f8956b0f0: sR_IL6_sgp130 [serum] <=> sR_IL6_sgp130 [liver]
   modifiers: sR_IL6_sgp130 [serum], sR_IL6_sgp130 [liver]
   rate = mwc67e1333_079a_4bea_9b4f_0a1b15ddd7bb * mw810ff751_fa4e_4143_bd50_169b3e325e1e - mwce10678d_8197_408c_ad47_1daec8104cd8 * mwab41493c_6349_45f1_a226_3030cfed0e06
46. mw432fde6e_59ab_47f0_9fb1_086433a602e3: (nothing) => sR [serum]
   rate = mw53ffe9e6_beef_45c4_90a5_a79197ed506e * function_35(mw53ffe9e6_beef_45c4_90a5_a79197ed506e, mwc4c58db7_5535_4590_aaa5_bbc8ed53cdab)
47. mw41c27823_d7ee_4554_9eac_3d5beec8e854: sR [serum] => (nothing)
   modifier: sR [serum]
   rate = mw53ffe9e6_beef_45c4_90a5_a79197ed506e * function_36(mw30ae63db_6cd3_4b6f_93ad_3350cd360bcc, mw53ffe9e6_beef_45c4_90a5_a79197ed506e, mw88a75379_f9a1_4acc_baeb_94c32bb736a5)
48. mw50c6744c_e883_4612_8663_e38750cbad1b: (nothing) => sgp130 [serum]
   rate = mw53ffe9e6_beef_45c4_90a5_a79197ed506e * function_37(mw1f41474c_c399_4a60_a53a_9926dd092e8d, mw53ffe9e6_beef_45c4_90a5_a79197ed506e)
49. mwb6a99eb5_ea4c_4733_98dd_1daf5ec6b0db: sgp130 [serum] => (nothing)
   modifier: sgp130 [serum]
   rate = mw53ffe9e6_beef_45c4_90a5_a79197ed506e * function_38(mw53ffe9e6_beef_45c4_90a5_a79197ed506e, mwbbbce920_e8dd_4320_9386_fc94bfb2fc99, mwbcb5a310_9b67_405e_89ec_43d25e8cc93d)
50. mw1ce0c484_681f_4d85_8ffe_392d0c100cfa: (nothing) => IL6 [gut]
   rate = mwe9501423_9fb4_494b_b5b6_288f3fcb17b5 * function_39(mwa8d72918_f6c2_4d81_bf3b_fc2b464d5e69, mwe9501423_9fb4_494b_b5b6_288f3fcb17b5)
51. mwf913ea0b_785a_4701_ac91_b18ab5dd5a89: IL6 [gut] => (nothing)
   modifier: IL6 [gut]
   rate = mwe9501423_9fb4_494b_b5b6_288f3fcb17b5 * function_40(mw06241335_b5f2_47ed_bdcc_ef77b68a2b98, mw2c9b0499_3325_4394_8af3_bbf653a944a0, mwe9501423_9fb4_494b_b5b6_288f3fcb17b5)
52. mw71d90b81_8211_4039_8807_12a7fe03206c: CRP [serum] => sR [serum] + CRP [serum]
   modifier: CRP [serum]
   rate = mw53ffe9e6_beef_45c4_90a5_a79197ed506e * function_41(mw114aa90f_5f5b_4fe8_9406_361c8489b6a1, mw53ffe9e6_beef_45c4_90a5_a79197ed506e, mw5832a2dc_ee18_44df_aa59_ccb21cb74df2)
53. mwdf4ba845_7271_4ada_b43f_fdac83df3b5c: Ab [serum] <=> Ab [peripheral]
   modifiers: Ab [serum], Ab [peripheral]
   rate = mwf67caf9d_2f4b_4986_abf2_e6090bbb72ce * mwf345ed7a_0622_403c_b816_c8749a2c9ded - mw4aea26f6_8860_414c_97f5_40d325196f2e * mwbc2f5464_81e5_43fd_8b39_f5a2756af72f
54. mwb1879013_5fcd_490c_8b01_eaf84df15b9a: IL6 [serum] + Ab [serum] <=> Ab_IL6 [serum]
   modifiers: Ab_IL6 [serum], Ab [serum], IL6 [serum]
   rate = mw53ffe9e6_beef_45c4_90a5_a79197ed506e * function_42(mw1c4bc9c3_52ad_4ef7_bf7f_97b0e2101ead, mw1da111f2_a036_4392_8512_015005bdcbb7, mw53ffe9e6_beef_45c4_90a5_a79197ed506e, mwa09d6284_843e_404e_abbb_052fbb535197, mwf345ed7a_0622_403c_b816_c8749a2c9ded, mwf626e95e_543f_41e4_aad4_c6bf60ab345b)
55. mw30abb016_4300_4f40_a1b3_f865d0a45707: Ab_IL6 [serum] => (nothing)
   modifier: Ab_IL6 [serum]
   rate = mw53ffe9e6_beef_45c4_90a5_a79197ed506e * function_43(mw1da111f2_a036_4392_8512_015005bdcbb7, mw53ffe9e6_beef_45c4_90a5_a79197ed506e, mwbd1d5bc3_d4b9_4aec_9b86_6f776da20a30)
56. mw14d351b9_623a_48e8_a21c_854411039120: Ab_sR_IL6 [serum] => (nothing)
   modifier: Ab_sR_IL6 [serum]
   rate = mw53ffe9e6_beef_45c4_90a5_a79197ed506e * function_44(mw53ffe9e6_beef_45c4_90a5_a79197ed506e, mwa2d8dd1c_bb9a_4552_8738_e24671651c1d, mwbd1d5bc3_d4b9_4aec_9b86_6f776da20a30)
57. mwba7f4605_8571_439b_b3ab_eb0b43808db8: Ab [serum] => (nothing)
   modifier: Ab [serum]
   rate = mw53ffe9e6_beef_45c4_90a5_a79197ed506e * function_45(mw53ffe9e6_beef_45c4_90a5_a79197ed506e, mwbd1d5bc3_d4b9_4aec_9b86_6f776da20a30, mwf345ed7a_0622_403c_b816_c8749a2c9ded)
58. mw5be6711a_526a_4a58_80c6_d353dcabdf87: Ab_sR_IL6 [gut] => (nothing)
   modifier: Ab_sR_IL6 [gut]
   rate = mwe9501423_9fb4_494b_b5b6_288f3fcb17b5 * function_46(mw2f3d48e0_c9c4_4a0e_aca3_9241eb573296, mwbd1d5bc3_d4b9_4aec_9b86_6f776da20a30, mwe9501423_9fb4_494b_b5b6_288f3fcb17b5)
59. mw8b4e96ed_0bcc_4ad6_b560_366e173a6e6b: Ab_IL6 [gut] => (nothing)
   modifier: Ab_IL6 [gut]
   rate = mwe9501423_9fb4_494b_b5b6_288f3fcb17b5 * function_47(mw5d764bb8_5693_4ac8_9557_f65992cc5eb0, mwbd1d5bc3_d4b9_4aec_9b86_6f776da20a30, mwe9501423_9fb4_494b_b5b6_288f3fcb17b5)
60. mwa3cb4a9b_d628_4807_8847_bdcd9b40c7f1: Ab [gut] + IL6 [gut] <=> Ab_IL6 [gut]
   modifiers: IL6 [gut], Ab_IL6 [gut], Ab [gut]
   rate = mwe9501423_9fb4_494b_b5b6_288f3fcb17b5 * function_48(mw1c4bc9c3_52ad_4ef7_bf7f_97b0e2101ead, mw2c9b0499_3325_4394_8af3_bbf653a944a0, mw5d764bb8_5693_4ac8_9557_f65992cc5eb0, mwa09d6284_843e_404e_abbb_052fbb535197, mwe9501423_9fb4_494b_b5b6_288f3fcb17b5, mwf7796221_1fea_4274_a93e_c00adbf5778c)
61. mw8fb6c0a7_b05d_4c2a_8866_77eb81f063d1: Ab [liver] + IL6 [liver] <=> Ab_IL6 [liver]
   modifiers: IL6 [liver], Ab [liver], Ab_IL6 [liver]
   rate = mw88ca8d9a_f5cf_41bf_9d9d_fc48f6e1a19e * function_49(mw0adf3eb4_a196_4c48_b10d_4e9e9faaf9e1, mw1c4bc9c3_52ad_4ef7_bf7f_97b0e2101ead, mw3667a5e1_02c9_44a0_acb4_b0431faa822d, mw88ca8d9a_f5cf_41bf_9d9d_fc48f6e1a19e, mwa09d6284_843e_404e_abbb_052fbb535197, mwf405687b_7401_44ec_a0d6_4a2b35c13e8a)

This is Dwivedi2014 - Healthy Volunteer IL6 Model (BioModels BIOMD0000000534).

Organism: Homo sapiens
Publication: PMID 24402116
Annotated as: GO:0007259, GO:0004915, DOID:8778, Reactome REACT_27307.1

Dwivedi2014 - Healthy Volunteer IL6 Model
This model is comprised of four models:
[BIOMD0000000534] Healthy Volunteer model
[BIOMD0000000535] Crohn's Disease - IL-6 Antibody
[BIOMD0000000536] Crohn's Disease - sgp130FC
[BIOMD0000000537] Crohn's Disease - IL-6Ra Antibody
Possible avenues for Interleukin-6 (IL-6) inhibition in treating Crohn's disease are compared here. Each model refers to separate ligands. The system simulates differential activity of the ligands on the signalling of IL-6. This affects Signal Transducer and Activator of Transcription 3 (STAT3) activity on the production of biomarker C-Reactive Protein (CRP) expression.
Figures referring to this Healthy Volunteer model are 2c and 2d.
This model is described in the article:
A multiscale model of interleukin-6-mediated immune regulation in Crohn's disease and its application in drug discovery and development.
Dwivedi G, Fitz L, Hegen M, Martin SW, Harrold J, Heatherington A, Li C.
CPT Pharmacometrics Syst Pharmacol 2014; 3: e89
Abstract:
In this study, we have developed a multiscale systems model of interleukin (IL)-6-mediated immune regulation in Crohn's disease, by integrating intracellular signaling with organ-level dynamics of pharmacological markers underlying the disease. This model was linked to a general pharmacokinetic model for therapeutic monoclonal antibodies and used to comparatively study various biotherapeutic strategies targeting IL-6-mediated signaling in Crohn's disease. Our work illustrates techniques to develop mechanistic models of disease biology to study drug-system interaction. Despite a sparse training data set, predictions of the model were qualitatively validated by clinical biomarker data from a pilot trial with tocilizumab. Model-based analysis suggests that strategies targeting IL-6, IL-6R?, or the IL-6/sIL-6R? complex are less effective at suppressing pharmacological markers of Crohn's than dual targeting the IL-6/sIL-6R? complex in addition to IL-6 or IL-6R?. The potential value of multiscale system pharmacology modeling in drug discovery and development is also discussed.CPT: Pharmacometrics & Systems Pharmacology (2014) 3, e89; doi:10.1038/psp.2013.64; advance online publication 8 January 2014. (part 1 of 2)